Pathway figure: Model depicting lymph gland progenitor heterogeneity and response to immune challenge
Paper: Differential activation of JAK-STAT signaling reveals functional compartmentalization in Drosophila blood progenitors. Diana Rodrigues, et al. eLife. 2021;10:e61409. PMC7920551, F8
Possible Homo sapiens genes, matched automatically to the figure's text: LAT, PSC, DIP, TERT

Caption: Schematics showing the entire Drosophila third instar (wandering) larval lymph gland. Uninfested – primary lobe is demarcated into the niche/PSC (purple), progenitor/MZ (green), and differentiated/CZ (red) zones. Posterior lobes harbor a heterogeneous progenitor pool that is not segregated into zones. Posterior progenitor (PP) markers identified from this study are indicated in light blue (extracellular ligands, matrix components, and receptors) or black (transcription factors) font. The status of JAK-STAT signaling is indicated below for each lobe. Upon wasp infestation, JAK-STAT pathway is downregulated in anterior progenitors leading to lamellocyte differentiation (dark blue) and histolysis. Systemic signals lead to production of ligands such as Upd (pink) that may be selectively trapped by extracellular matrix components such as Dlp around the posterior lobes (light blue border), leading to increased JAK-STAT signaling, in an Asrij-independent and Latran-dependent manner. PPs are maintained and few coalesced cells are seen (dark green). Pri. indicates primary lobes, Sec. indicates secondary lobes, and Tert. indicates tertiary lobes. PSC: posterior signaling center; MZ: medullary zone; CZ: cortical zone.
